Transcription factor: SMAD2 (SMAD family member 2)
Species: Homo sapiens
Database: TRRUST v2
Content: regulatory links found by sentence-based text mining and checked by hand

Targets, direction not stated (5):
- AHR (aryl hydrocarbon receptor): PMID 11259615
- BCL2 (BCL2 apoptosis regulator): PMID 24739390
- CDKN1A (cyclin dependent kinase inhibitor 1A): PMID 10506225
- GLI1 (GLI family zinc finger 1): PMID 24739390
- NKX2-1 (NK2 homeobox 1): PMID 23259454
